Complex: Chromosomal passenger complex, AURKB variant
Organism: Homo sapiens
Complex Portal accession: CPX-116
Assembly: Heterotetramer

Serine/threonine kinase complex which ensures chromosome bi-orientation on the mitotic spindle during metaphase by phosphorylating multiple kinetochore components. It destabilizes monopolar attachments by phosphorylating key proteins at the kinetophore. The chromosomal passenger complex (CPC) regulates chromosome segregation and cytokinesis. Disruption of any of its four members from the complex results in structural impairment and subsequent mislocalization of the CPC.

Properties: Survivin and borealin associate with N-terminal region of INCENP to form a tight three-helical bundle. C-terminal region of INCENP (IN-BOX) binds and activates Aurora B.

Gene Ontology: microtubule cytoskeleton (GO:0015630); mitotic cytokinesis (GO:0000281); mitotic cell cycle (GO:0000278); mitotic spindle midzone assembly (GO:0051256); positive regulation of mitotic cell cycle spindle assembly checkpoint (GO:0090267); positive regulation of mitotic sister chromatid separation (GO:1901970); positive regulation of mitotic cytokinesis (GO:1903490); microtubule binding (GO:0008017); centromeric DNA binding (GO:0019237); kinetochore binding (GO:0043515); positive regulation of attachment of mitotic spindle microtubules to kinetochore (GO:1902425); chromosome passenger complex (GO:0032133); protein serine/threonine kinase activity (GO:0004674); mitotic spindle assembly (GO:0090307)

Components:
zinc(2+) (CHEBI:29105)
BIRC5 (Baculoviral IAP repeat-containing protein 5, UniProt O15392), 1 copy
CDCA8 (Borealin, UniProt Q53HL2), 1 copy
AURKB (Aurora kinase B, UniProt Q96GD4), 1 copy
INCENP (Inner centromere protein, UniProt Q9NQS7), 1 copy

Disease: Loss of function mutants implicated in many cancers.
EC: 2.7.11.1
Rhea reactions: RHEA:17989, RHEA:46608
Reactome: R-HSA-377879, R-HSA-4655354, R-HSA-4655348
PDB structures: 6YIE, 2RAX, 2RAW, 2QFA
hu.MAP: huMAP3_08157.1, huMAP3_00111.1, huMAP3_04346.1, huMAP3_04305.1
Evidence: physical interaction evidence used in manual assertion (ECO:0000353); intact:EBI-1555177
References: PMID 23175282